Inhibition, Ether-a-go-go (ERG) voltage-gated potassium channel leads to Prolongation of Action Potential Duration
Key event relationship 3419, AOP-Wiki
Upstream event: Inhibition, Ether-a-go-go (ERG) voltage-gated potassium channel
Downstream event: Prolongation of Action Potential Duration

Part of:
- Inhibition, Ether-a-go-go (ERG) Voltage-Gated Potassium Channel leading to heart failure (AOP 555)